Ligand: compound 2 [PMID: 25408830]
Type: synthetic organic

Targets:
1. bromodomain and PHD finger containing 1 [BRPF1] (binding; pIC50 5.6; human; PMID 25408830)
2. bromodomain containing 4 [BRD4] (inhibitor, inhibition; pIC50 6.7; human; PMID 25408830)